Reaction: 1,4-alpha-D-glucan:1,4-alpha-D-glucan 4-alpha-D-glycosyltransferase
KEGG reaction R05196

Equation:
Amylose + n D-Glucose <=> n Maltose

Compounds:
  D-Glucose (C00031, C6H12O6)
  Maltose (C00208, C12H22O11)
  Amylose (C00718, (C6H10O5)n)

Substrate-product pairs:
  D-Glucose / Maltose (RC00049)

Pathways:
  Starch and sucrose metabolism (map00500)
  Metabolic pathways (map01100)

Enzymes:
  4-alpha-glucanotransferase (EC 2.4.1.25)

Orthologs:
  4-alpha-glucanotransferase (malQ, K00705): Arabidopsis DPE2, DPE1; E. coli malQ
  4-alpha-glucanotransferase (jgt, K22451)

Comment:
  Same as: R06069
